# mannitol-1-phosphate 5-dehydrogenase (Mannitol-1-phosphate 5-dehydrogenase, mtlD, UniProt P09424)

Organism: Escherichia coli K-12
EC: 1.1.1.17

## Reactions catalysed
Fructose 6-phosphate + NADH + Hydrogen Ion <=> NAD + Mannitol 1-phosphate